Tolazamide
Cricetinae, Comparative Toxicogenomics Database, MeSH D014042

Tolazamide results in increased expression of mRNA:
- DDIT3 (PMID 12730611)
